Organism: Schizosaccharomyces pombe
Source: Gene Ontology annotations (PomBase)

Targets (1):
- cdc15 (SPAC20G8.05c), F-BAR domain protein Cdc15: target of protein serine/threonine kinase activity, direct assay, during or as part of negative regulation of mitotic actomyosin contractile ring assembly, PMID 36749320

Protein: pck1
Regulator gene: SPAC17G8.14c, protein kinase C (PKC)-like Pck1
